A KEGG ortholog group

Reactions catalysed:
trans-Aconitate <=> cis-Aconitate (R02244)

Pathways:
C5-Branched dibasic acid metabolism (map00660)
Metabolic pathways (map01100)

Functional classification:
Enzymes > 5. Isomerases > 5.3  Intramolecular oxidoreductases > 5.3.3  Transposing C=C bonds > 5.3.3.7  this ortholog

This ortholog is aconitate Delta-isomerase.
KEGG ortholog K22003
Symbol: ais
EC: 5.3.3.7

Cross-references:
COG: COG0725
GO: 0047614

References:
Yuhara K et al. Enzymatic characterization and gene identification of aconitate isomerase, an enzyme involved in assimilation of trans-aconitic acid, from Pseudomonas sp. WU-0701. FEBS J 282:4257-67 (2015) PMID:26293748
